Regulon: MecI regulon
Organism: Staphylococcus aureus subsp. aureus N315
Source: RegPrecise 3
Regulator type: Transcription factor
Regulation mode: repressor
Size: 3 genes in 2 operons
Method: comparative genomics reconstruction; positions are relative to the first gene's start codon
Biological process: Penicillin and methicillin resistance
Effector: Penicillin G; Methicillin
Regulator family: MarR
Regulator locus tag: SA0040
Regulog: MecI - Staphylococcaceae

Regulated operons:
- mecR1-mecI. Sites: AGACTACATTTGTAGTAT at -81 (score 6.5); ATATTACAAATGTAGTAT at -65 (score 6.5). Genes: mecR1 (SA0039): methicillin resistance protein; mecI (SA0040): methicillin resistance repressor.
- mecA. Sites: ATACTACATTTGTAATAT at -52 (score 6.5); ATACTACAAATGTAGTCT at -36 (score 6.5). Genes: mecA (SA0038): penicillin binding protein.
